Reaction catalysed:
- an N-(1-deoxy-beta-D-fructopyranos-1-yl)amine + O2 + H2O = an aliphatic amine + 2-dehydro-D-glucose + H2O2
Rhea reactions: an N-(1-deoxy-beta-D-fructopyranos-1-yl)amine + O2 + H2O = an aliphatic amine + 2-dehydro-D-glucose + H2O2 (RHEA:77787)
Cofactors recorded on its proteins: FAD (4)

Swiss-Prot proteins (4 in 2 organisms):
- Aspergillus fumigatus (Neosartorya fumigata): O42629, P78573
- Aspergillus fumigatus (strain ATCC MYA-4609 / CBS 101355 / FGSC A1100 / Af293) (Neosartorya fumigata): AFUA_2G02030 (Q4WIF5), AFUA_6G10040 (Q4WMF9)

This is EC 1.5.3.25, fructosyl amine oxidase (glucosone-forming).
Other names: amadoriase
Class: Oxidoreductases (EC 1.-.-.-) > Acting on the CH-NH group of donors (EC 1.5.-.-) > With oxygen as acceptor (EC 1.5.3.-)
Comments:
- Reducing sugars such as glucose react with amino groups in proteins via the spontaeous Maillard reaction, forming an unstable product that undergoes spontaneous rearrangement to a keto amine compound.
- These reactions are known as glycation reactions, and the stable products are known as Amadori products.
- This enzyme, which contains an FAD cofactor, catalyzes a deglycation reaction that regenerates the amine reactant.
- By-products are glucosone and hydrogen peroxide.
- The enzymes have been reported from fungi and bacteria, but not from higher eukaryotes.
- Specific enzymes differ in their substrate specificity. cf. EC 1.5.3.26.
